Schematic illustration of the hormonal pathways activated by SLs in response to different Pi growth conditions
Strigolactones activate different hormonal pathways for regulation of root development in response to phosphate growth conditions. Hinanit Koltai. Ann Bot. 2013 Jul;112(2):409-415. PMC3698373, F2

Schematic illustration of the hormonal pathways activated by SLs in response to different Pi growth conditions. Under sufficient Pi, the SL pathway, via MAX2, is suggested to act mainly through the ethylene pathway (). This response is suggested to be mediated by ethylene-insensitive (EIN) and ethylene-resistant (ETR) proteins (; ). Auxin synthesis, transport (including PIN Formed protein (PIN) expression) and signalling are positively affected by ethylene signalling (, and references therein). In addition, SLs have been suggested to dampen auxin transport (). Hence, the auxin pathway may be activated either by the ethylene pathway or directly by SLs, to regulate root development for sufficient-Pi growth conditions. However, under conditions of Pi depletion, during the first few hours of seedling development, the SL pathway, through MAX2, is suggested to activate mainly the TIR1-dependent auxin signalling pathway (), thereby regulating root development to suit those growth conditions.
